# All fetal
Organism: Homo sapiens
Source: UniProt tissue, tissue

Members (4):
1. ELF2, POLR1F, SHROOM4, TAF15